ANKRD40CL (Homo sapiens): relations recorded in Comparative Toxicogenomics Database

ANKRD40CL is affected by aflatoxin B1 [PMID 27153756]; aristolochic acid A [PMID 33212167]; benzo[a]pyrene [PMID 27901495]; bisphenol F [PMID 31601247]; butanal [PMID 26079696]; paracetamol [PMID 26690555].